# C1b-C1x:C6a+*-*+C1y:C5a-C7x; C5a-C7x:S2a+*-*+O7x:C1b+O5a-C1x+O6a
KEGG reaction class RC02912 (atom-type changes at the reaction centre, the different atoms and the matched atoms)

## Substrate-product pairs
- Malonyl-CoA / Tylactone

## Reactions
- 5 Methylmalonyl-CoA + 2 Malonyl-CoA + (2S)-Ethylmalonyl-CoA + 7 NADPH + 7 H+ <=> 8 CoA + Tylactone + 8 CO2 + 3 H2O + 7 NADP+ (R06448)

## Pathways
- Biosynthesis of 12-, 14- and 16-membered macrolides (rn00522)
- Biosynthesis of secondary metabolites (rn01110)

## Orthologs
- tylactone synthase 1 (K15988)
- tylactone synthase 2 (K24555)
- tylactone synthase 3 (K24556)
- tylactone synthase 4 (K24557)
- tylactone synthase 5 (K24558)
